# 2,4-Dihydroxyhept-2-enedioate
KEGG compound C06201
Also called: 2,4-Dihydroxyhept-2-1,7-dioate; 2,4-Dihydroxyhept-2-enedioic acid

Properties
- Formula: C7H10O6
- Exact mass: 190.0477
- Mol weight: 190.15

Reactions
- Succinate semialdehyde + Pyruvate <=> 2,4-Dihydroxyhept-2-enedioate (R01647, EC 4.1.2.52)
- 2-Oxohept-3-enedioate + H2O <=> 2,4-Dihydroxyhept-2-enedioate (R04132, EC 4.2.1.-)
- 2-Hydroxyhepta-2,4-dienedioate + H2O <=> 2,4-Dihydroxyhept-2-enedioate (R06897, EC 4.2.1.-)

Pathways
- Tyrosine metabolism (map00350)
- Metabolic pathways (map01100)
- Microbial metabolism in diverse environments (map01120)

Classification
- Lipids > FA  Fatty acyls > FA01 Fatty Acids and Conjugates > FA0117 Dicarboxylic acids

Cross-references
- PubChem: 8451
- ChEBI: 165377 58936 915
- LIPIDMAPS: LMFA01170062
- J-GLOBAL: J2.371.913D
